Organism: Homo sapiens
Specific function: Vascular endothelium glycoprotein that plays an important role in the regulation of angiogenesis (PubMed:21737454, PubMed:23300529). Required for normal structure and integrity of adult vasculature (PubMed:7894484). Regulates the migration of vascular endothelial cells (PubMed:17540773). Required for normal extraembryonic angiogenesis and for embryonic heart development (By similarity). May regulate endothelial cell shape changes in response to blood flow, which drive vascular remodeling and establishment of normal vascular morphology during angiogenesis (By similarity). May play a critical role in the binding of endothelial cells to integrins and/or other RGD receptors (PubMed:1692830). Acts as TGF-beta coreceptor and is involved in the TGF-beta/BMP signaling cascade that ultimately leads to the activation of SMAD transcription factors (PubMed:8370410, PubMed:21737454, PubMed:22347366, PubMed:23300529). Required for GDF2/BMP9 signaling through SMAD1 in endothelial cells and modulates TGFB1 signaling through SMAD3 (PubMed:21737454, PubMed:22347366, PubMed:23300529).
Domains: Zona_pellucida (PF00100)

Associated metabolites
TGF-beta

Gene Ontology
Biological process: response to drug; negative regulation of cell migration; regulation of transcription, DNA-dependent; regulation of cell proliferation; cell adhesion; response to hypoxia; negative regulation of nitric-oxide synthase activity; positive regulation of protein kinase B signaling cascade; positive regulation of gene expression; angiogenesis; negative regulation of transcription from RNA polymerase II promoter; bone development; positive regulation of angiogenesis; artery morphogenesis; positive regulation of transcription from RNA polymerase II promoter; negative regulation of transforming growth factor beta receptor signaling pathway; transforming growth factor beta receptor signaling pathway; negative regulation of protein autophosphorylation; positive regulation of collagen biosynthetic process; positive regulation of protein phosphorylation; wound healing; cell migration; epithelial to mesenchymal transition; regulation of phosphorylation; negative regulation of gene expression; smooth muscle tissue development; vasculogenesis; cellular response to mechanical stimulus; regulation of cell adhesion; negative regulation of endothelial cell proliferation; heart looping; BMP signaling pathway; cell chemotaxis; vascular associated smooth muscle cell development; positive regulation of BMP signaling pathway; extracellular matrix disassembly; response to corticosteroid; branching involved in blood vessel morphogenesis; positive regulation of pathway-restricted SMAD protein phosphorylation; epithelial to mesenchymal transition involved in endocardial cushion formation; cell motility; outflow tract septum morphogenesis; regulation of transforming growth factor beta receptor signaling pathway; detection of hypoxia; negative regulation of pathway-restricted SMAD protein phosphorylation; positive regulation of epithelial to mesenchymal transition involved in endocardial cushion formation; ventricular trabecula myocardium morphogenesis; endocardial cushion morphogenesis; atrial cardiac muscle tissue morphogenesis; atrioventricular canal morphogenesis; cardiac atrium morphogenesis; cardiac ventricle morphogenesis; cell migration involved in endocardial cushion formation; central nervous system vasculogenesis; dorsal aorta morphogenesis; extracellular matrix constituent secretion; positive regulation of systemic arterial blood pressure; positive regulation of vascular associated smooth muscle cell differentiation; venous blood vessel morphogenesis
Cellular component: integral to membrane; plasma membrane; extracellular space; cell surface; external side of plasma membrane; nuclear body; focal adhesion; receptor complex; endothelial microparticle
Molecular function: protein homodimerization activity; identical protein binding; transmembrane signaling receptor activity; galactose binding; glycosaminoglycan binding; transforming growth factor beta binding; coreceptor activity; type I transforming growth factor beta receptor binding; type II transforming growth factor beta receptor binding; activin binding; transforming growth factor beta-activated receptor activity

References
PMID 19159218, PMID 15164053, PMID 15024723, PMID 15712270, PMID 16982625, PMID 21737454, PMID 23300529, PMID 28564608, PMID 17540773, PMID 8370410, PMID 1692830, PMID 7894484, PMID 22347366, PMID 9245986, PMID 9157574, PMID 9554745, PMID 10982033, PMID 10625079, PMID 16752392, PMID 16525724, PMID 20414677

Protein: Endoglin (gene ENG, UniProt P17813, HMDBP14549)